Mov10: innate immunity interactions
Curated in InnateDB. Organism: Mus musculus.

Eed physically associates with Mov10 (physical association). coimmunoprecipitation, stem cell, embryo, PMID 24457600